Organism: Homo sapiens

Complexes listed under this subunit:
1. [this subunit] x4 [PDB; PDB:2bme]
2. [this subunit] x2, RBSN x2 [PDB; PDB:1z0k]
3. HT_DM_Cluster260: [this subunit], SLC26A5, RAB4B, SLC26A11 [Compleat; PMID 22036573]

Subunit: RAB4A